Nitrate reduction (assimilation) in Salmonella enteritidis PT4 (strain P125109)

Class: Nitrogen metabolism

Member: Cytochrome c-552, gene nrfA (SEN4047), UniProt B5QZA1, EC 1.7.2.2
  6 Fe(III)-[cytochrome c] + NH4(+) + 2 H2O = 6 Fe(II)-[cytochrome c] + nitrite + 8 H(+) [RHEA:13089]
  Cofactors: Ca(2+), heme c
  Location: Periplasm
  Evidence for the pathway: by sequence model
